YOR343W-A (SGD:S000007355)
GO-CAM causal activity model. Organism: Saccharomyces cerevisiae S288C.

Annotated activities:
- YOR343W-A has RNA binding [PMID 9582191]
- YOR343W-A acts in retrotransposition [PMID 9582191]
Other statements:
- YOR343W-A (located in retrotransposon nucleocapsid) [PMID 9582191]